microRNA: hsa-miR-26b-5p
Species: Homo sapiens
Database: DIANA-TarBase

Experimentally supported targets (376):
CHD2, NDEL1, EPG5, RTRAF, MAP2, TBC1D30, TAF13, MDH1, GPR180, KPNA2, ELMO1, ABL2, BRD2, MESD, SLC23A2, KLHL42, CAMSAP1, TXNL1, RYBP, DIAPH2, TET1, RSF1, UBE2D3, WDFY2, AGPAT3,
DENND6A, SERP1, AIMP1, PPP4R3B, NRAS, CAPN2, LARP1, GRK3, CHAC1, RASSF3, IPO7, TLCD4, AAK1, SERINC1, SLC7A2, MFHAS1, IFRD1, SELENOT, DSEL, CCDC28A, CD82, EP300, LRRC1, TNS3, CORO1C,
NUAK2, KMT2C, HARS2, ALCAM, PIKFYVE, STAT3, IGF2R, TBL1XR1, PSME4, RANBP9, ANKRD11, VMA21, TNPO1, C18orf54, SP1, IPPK, FBN2, BTBD3, CDC50A, FAM32A, PTPN12, UBR5, H3-5, KIF2A, MMP16,
OTUD4, DCBLD1, HTATIP2, RCOR1, S100PBP, BACE2, DYRK1A, DCAF12, HECTD4, STMN1, IPO5, CHORDC1, ICE1, SLC16A12, TRIM33, TET3, COL19A1, E2F7, UBR3, SGMS2, CHIC1, CELF1, TBC1D20, EIF4G2, HNRNPUL1,
SLC19A2, TOMM20, RAB21, HMGA1, GRHL2, RRM1, DLG5, NCOA2, ZSWIM6, C5orf24, KPNA6, SRGAP1, MIB1, DNMT3B, STYX, GGNBP2, ZNF410, H3-3B, CCND2, CAND1, BARD1, CWC25, PIK3C2A, PRKACA, EPC2,
RETREG2, SMURF2, PTGS2, ZNF770, SPTBN1, SOD2, RCBTB1, SLC38A2, GAN, MTMR9, EPS15, ALG9, PAK1, COG8, NUCKS1, PRPF40A, ZBTB33, PHLDB2, CSRNP2, GSPT1, BAZ1A, ATP1B1, ROCK2, RBM12, ANKRD52,
PRUNE2, GBP3, YTHDF3, CHML, PGAP1, TRIM14, ARSJ, CEACAM6, NAP1L5, RTN3, SEMA6D, ANKRD10, DDI2, AHNAK, TSPAN13, PHYHIPL, RAB3B, ASCC3, ATP9A, VPS13A, EEF2, DOCK9, SCAMP1, ASAP1, PRDX3,
HOXA9, DSG2, GMFB, ACSL4, TMEM132D, UBN2, FZD3, PIK3C3, HLTF, ARHGAP35, SASH3, PTPN3, PTPN1, TAF8, COG5, DST, SUB1, LARP4B, HMGA2, DDX3X, CCNT2, TENT5C, IRF4, KLF12, TNRC6A,
SPCS3, BLOC1S2, DDX3Y, C2CD2, NCOA4, RBPJ, KHDRBS1, POFUT1, UBE2A, PHLDA1, SERBP1, GSE1, POU2F1, SFPQ, PON2, RSRC2, NTN4, MTX2, MTPN, HIPK2, BTAF1, GNL2, SKI, CDK6, SMAD1,
EIF2AK3, PPFIA1, DAD1, ZNF605, SH3GLB1, INHBA, PELI2, STT3B, CHSY1, SMARCA5, TTN, HSPA8, SLC20A1, ZYG11B, PBRM1, ATP13A3, SACS, USP25, SATB1, CASZ1, TMCC1, KCNE4, CNOT4, CHFR, PDHX,
FBXO11, IRF2, RAPGEF5, LIX1L, AFTPH, EIF3D, RNF213, USP9X, LMAN1, MTAP, TPX2, MYH10, TENT4A, COL12A1, NPEPPS, SOCS3, UBR4, OSBPL8, ACTR3, PNO1, PRP4K, TMF1, EP400, SFMBT1, GALNT10,
WEE1, DENND4A, SLC7A11, IL24, HSPA13, ABHD2, ETF1, IDH1, SNX16, ETV3, HUWE1, MTMR4, ELP1, SHFL, TNRC6B, SLC5A3, EPHA2, SSH2, ALDH9A1, ADAR, PGRMC2, MCL1, PARP14, UHMK1, CACNB4,
MKNK2, ARHGEF12, FNIP2, KYNU, PTEN, SRPRA, RDH14, TRAP1, UFL1, EML4, OTUD1, PSMB2, MDN1, MEX3C, EXOSC6, DDX5, LANCL1, REEP4, CREBRF, BTG1, PDZD8, ZDHHC20, CXADR, NUP62, NUP210,
GSK3B, STK4, GMDS, RHOU, GGA3, CD200, SMAD4, PDE8A, PIM1, EIF4A2, CTTN, PFKFB2, EPAS1, ADM, KIF5C, NR1D2, PMFBP1, USP10, REEP3, ZFP36L2, RABGAP1, KTN1, WDR26, ENSG00000255103, VGLL4,
WWTR1, MED31, TRIM24, PHAF1, COPS2, SLC25A13, DDX17, SOCS5, SNX14, RFWD3, SMC4, CDK8, DDX6, TSPYL1, SRF, ODR4, YWHAE, ULK1, SF3B1, MAT2A, ZNF621, UGDH, TRAPPC4, COX10, CAB39L,
VDAC1
